Reaction: UDP + Glucosylceramide = N-Acylsphingosine + UDP-alpha-D-glucose
Not balanced or not checked.

The same reaction in each source database:
- KEGG: UDP-glucose + N-Acylsphingosine <=> UDP + Glucosylceramide

Names: UDP-glucose:N-acylsphingosine D-glucosyltransferase; ceramide glucosyltransferase
EC numbers: 2.4.1.80 (ceramide glucosyltransferase)
Source identifiers: KEGG R01497
MetaNetX MNXR192368
